Gipc1 (MGI:MGI:1926252)
GO-CAM causal activity model. Organism: Mus musculus.

Annotated activities:
- Gipc1 has GTPase activator activity [author statement supported by traceable reference: PMID 11342430]
- Gipc1 has actin binding; input Acta1 [physical interaction: PMID 15975910]
- Gipc1 has identical protein binding; input Gipc1 [physical interaction: PMID 15975910]
- Gipc1 acts causally upstream of or within glutamate secretion [mutant phenotype: PMID 16819522]
- Gipc1 acts causally upstream of or within regulation of synaptic plasticity [mutant phenotype: PMID 16819522]
- Gipc1 acts causally upstream of or within endothelial cell migration [mutant phenotype: PMID 16467373]
- Gipc1 acts causally upstream of or within protein targeting [physical interaction: PMID 15975910]
- Gipc1 acts causally upstream of or within cellular response to interleukin-7 [direct assay: PMID 29581031]
- Gipc1 acts causally upstream of or within G protein-coupled receptor signaling pathway [author statement supported by traceable reference: PMID 11342430]
- Gipc1 acts causally upstream of or within chemical synaptic transmission [mutant phenotype: PMID 16819522]
- Gipc1 has myosin binding [physical interaction: PMID 16908842]
- Gipc1 has protein binding; input Ntrk2 [physical interaction: PMID 16819522]
- Gipc1 has protein binding; input Acta1 [physical interaction: PMID 15975910]
- Gipc1 has protein binding; input Rgs19 [physical interaction: PMID 9770488]
- Gipc1 has protein binding; input Kif1b [physical interaction: PMID 15975910]
- Gipc1 has protein binding; input Nrp1 [physical interaction: PMID 15978582]
- Gipc1 has protein binding; input Plekhg5 [physical interaction: PMID 16467373]
- Gipc1 has protein binding; input Shisa9 [physical interaction: PMID 24498314]
- Gipc1 has protein binding; input Sema4b [physical interaction: PMID 15978582]
- Gipc1 has protein binding; input Myo6 [physical interaction: PMID 15975910]
- Gipc1 has protein binding; input Slc2a1 [physical interaction: PMID 15975910]
Other statements:
- Gipc1 (located in cytoplasm) [direct assay: PMID 16819522]
- Gipc1 (located in cytosol) [direct assay: PMID 9770488]
- Gipc1 (located in dendritic shaft) [direct assay: PMID 16819522]
- Gipc1 (located in dendritic spine) [direct assay: PMID 16819522]
- Gipc1 (located in membrane) [direct assay: PMID 9770488]
- Gipc1 (located in synaptic vesicle) [direct assay: PMID 16819522]
- Gipc1 (located in vesicle membrane) [direct assay: PMID 15975910]